Glycosylphosphatidylinositol-anchor biosynthesis in Mus musculus (Mouse)

Class: Glycolipid biosynthesis

Member: GPI-anchor transamidase component GPAA1, gene Gpaa1, UniProt Q9WTK3
  Location: Endoplasmic reticulum membrane; Multi-pass membrane protein
  Function: Component of the glycosylphosphatidylinositol-anchor (GPI-anchor) transamidase (GPI-T) complex that catalyzes the formation of the linkage between a proprotein and a GPI-anchor and participates in GPI anchored protein biosynthesis (PubMed:10793132, PubMed:10898732). Binds GPI-anchor (By similarity).
  Evidence for the pathway: experimental (PMID:10793132, PMID:10898732)
Member: Phosphatidylinositol N-acetylglucosaminyltransferase subunit A, gene Piga, UniProt Q64323, EC 2.4.1.198
  a 1,2-diacyl-sn-glycero-3-phospho-(1D-myo-inositol) + UDP-N-acetyl-alpha-D-glucosamine => a 6-(N-acetyl-alpha-D-glucosaminyl)-1-(1,2-diacyl-sn-glycero-3-phospho)-1D-myo-inositol + UDP + H(+) [RHEA:14789]
  Location: Rough endoplasmic reticulum membrane; Single-pass membrane protein
  Evidence for the pathway: by similarity
Member: GPI alpha-1,2-mannosyltransferase 3, gene Pigb, UniProt Q9JJQ0, EC 2.4.1.-
  a 2-acyl-6-[alpha-D-mannosyl-(1->6)-2-phosphoethanolamine-alpha-D-mannosyl-(1->4)-alpha-D-glucosaminyl]-1-(1-radyl,2-acyl-sn-glycero-3-phospho)-1D-myo-inositol + a di-trans,poly-cis-dolichyl beta-D-mannosyl phosphate => a 2-acyl-6-[alpha-D-mannosyl-(1->2)-alpha-D-mannosyl-(1->6)-2-phosphoethanolamine-alpha-D-mannosyl-(1->4)-alpha-D-glucosaminyl]-1-(1-radyl,2-acyl-sn-glycero-3-phospho)-1D-myo-inositol + a di-trans,poly-cis-dolichyl phosphate + H(+) [RHEA:61004]
  a 2-acyl-6-[alpha-D-mannosyl-(1->6)-alpha-D-mannosyl-(1->4)-alpha-D-glucosaminyl]-1-(1-radyl,2-acyl-sn-glycero-3-phospho)-1D-myo-inositol + a di-trans,poly-cis-dolichyl beta-D-mannosyl phosphate => a 2-acyl-6-(alpha-D-mannosyl-(1->2)-alpha-D-mannosyl-(1->6)-alpha-D-mannosyl-(1->4)-alpha-D-glucosaminyl)-1-(1-radyl,2-acyl-sn-glycero-3-phospho)-1D-myo-inositol + a di-trans,poly-cis-dolichyl phosphate + H(+) [RHEA:61000]
  Location: Endoplasmic reticulum membrane; Multi-pass membrane protein
  Function: Alpha-1,2-mannosyltransferase that catalyzes the transfer of the third mannose, via an alpha-1,2 bond, from a dolichol-phosphate-mannose (Dol-P-Man) to a 2-acyl-6-[alpha-D-mannosyl-(1->6)-2-phosphoethanolamine-alpha-D-mannosyl-(1->4)-alpha-D-glucosaminyl]-1-(1-radyl,2-acyl-sn-glycero-3-phospho)-1D-myo-inositol intermediate to generate a 2-acyl-6-[alpha-D-mannosyl-(1->2)-alpha-D-mannosyl-(1->6)-2-phosphoethanolamine-alpha-D-mannosyl-(1->4)-alpha-D-glucosaminyl]-1-(1-radyl,2-acyl-sn-glycero-3-phospho)-1D-myo-inositol (also termed H6) and participates in the nineth step of the glycosylphosphatidylinositol-anchor biosynthesis (By similarity). May also add the third mannose to a 2-acyl-6-[alpha-D-mannosyl-(1->6)-alpha-D-mannosyl-(1->4)-alpha-D-glucosaminyl]-1-(1-radyl,2-acyl-sn-glycero-3-phospho)-1D-myo-inositol (also termed H3) intermediate generating a 2-acyl-6-(alpha-D-mannosyl-(1->2)-alpha-D-mannosyl-(1->6)-alpha-D-mannosyl-(1->4)-alpha-D-glucosaminyl)-1-(1-radyl,2-acyl-sn-glycero-3-phospho)-1D-myo-inositol (also termed H4) (By similarity).
  Evidence for the pathway: by similarity
Member: Phosphatidylinositol N-acetylglucosaminyltransferase subunit C, gene Pigc, UniProt Q9CXR4
  Location: Endoplasmic reticulum membrane; Multi-pass membrane protein
  Function: Part of the glycosylphosphatidylinositol-N-acetylglucosaminyltransferase (GPI-GnT) complex that catalyzes the transfer of N-acetylglucosamine from UDP-N-acetylglucosamine to phosphatidylinositol and participates in the first step of GPI biosynthesis.
  Evidence for the pathway: by similarity
Member: GPI ethanolamine phosphate transferase, stabilizing subunit, gene Pigf, UniProt O09101
  Location: Endoplasmic reticulum membrane; Multi-pass membrane protein
  Function: Stabilizing subunit of the ethanolamine phosphate transferase 3 and ethanolamine phosphate transferase 2 complexes that sequentially transfer an ethanolamine phosphate (EtNP) from a phosphatidylethanolamine (PE) to the 6-OH position of the third alpha-1,2-linked mannose and the second alpha-1,6-linked mannose of a 2-acyl-6-[alpha-D-mannosyl-(1->2)-alpha-D-mannosyl-(1->6)-2-phosphoethanolamine-alpha-D-mannosyl-(1->4)-alpha-D-glucosaminyl]-1-(1-radyl,2-acyl-sn-glycero-3-phospho)-1D-myo-inositol (also termed H6) intermediate to generate a 2-acyl-6-[6-phosphoethanolamine-alpha-D-mannosyl-(1->2)-6-phosphoethanolamine-alpha-D-mannosyl-(1->6)-2-phosphoethanolamine-alpha-D-mannosyl-(1->4)-alpha-D-glucosaminyl]-1-(1-radyl,2-acyl-sn-glycero-3-phospho)-1D-myo-inositol (also termed H8) (PubMed:10781593). Participates in the tenth and eleventh steps of the glycosylphosphatidylinositol-anchor biosynthesis, in association with PIGO and PIGG, respectively (PubMed:10781593).
  Evidence for the pathway: experimental (PMID:10781593)
Member: Phosphatidylinositol N-acetylglucosaminyltransferase subunit H, gene Pigh, UniProt Q5M9N4
  Location: Endoplasmic reticulum membrane; Multi-pass membrane protein
  Function: Part of the glycosylphosphatidylinositol-N-acetylglucosaminyltransferase (GPI-GnT) complex that catalyzes the transfer of N-acetylglucosamine from UDP-N-acetylglucosamine to phosphatidylinositol and participates in the first step of GPI biosynthesis.
  Evidence for the pathway: by similarity
Member: GPI-anchor transamidase, gene Pigk, UniProt Q9CXY9, EC 2.6.1.-
  a 2-acyl-6-[6-phosphoethanolamine-alpha-D-mannosyl-(1->2)-6-phosphoethanolamine-alpha-D-mannosyl-(1->6)-2-phosphoethanolamine-alpha-D-mannosyl-(1->4)-alpha-D-glucosaminyl]-1-(1-radyl,2-acyl-sn-glycero-3-phospho)-1D-myo-inositol + [protein]-C-terminal L-amino acid => [protein]-C-terminal carboxyl phosphoethanolamide-GPI(H8) + H2O [RHEA:60544]
  a 2-acyl-6-[6-phosphoethanolamine-alpha-D-mannosyl-(1->2)-alpha-D-mannosyl-(1->6)-2-phosphoethanolamine-alpha-D-mannosyl-(1->4)-alpha-D-glucosaminyl]-1-(1-radyl,2-acyl-sn-glycero-3-phospho)-1D-myo-inositol + [protein]-C-terminal L-amino acid => [protein]-C-terminal carboxyl phosphoethanolamide-GPI(H7) + H2O [RHEA:83791]
  Regulation: In the absence of proproteins substrates, exists in an inactive state with a disrupted catalytic site by an autoinhibitory loop. The binding of proprotein substrates, particularly the CSP region, to GPI-T triggers concerted conformational changes that alleviate the inhibition by the autoinhibitory loop. Meanwhile, proprotein residues near the omega- site induce the formation of a catalytic cleft for catalysis, following which the products are released and GPI-T reverts to the inactive state.
  Location: Endoplasmic reticulum membrane; Single-pass type I membrane protein
  Function: Catalytic subunit of the glycosylphosphatidylinositol-anchor (GPI-anchor) transamidase (GPI-T) complex that catalyzes the formation of the linkage between a proprotein and a GPI-anchor and participates in GPI anchored protein biosynthesis. Recognizes diverse proproteins at a C-terminal signal peptide (CSP) region that lacks consensus sequence and replaces it with a GPI-anchor via a transamidation reaction. Transamidation catalysis reaction follows a two-phase mechanism. In the acyl-enzyme phase, the carbonyl group of the proproteins's omega-site undergoes a nucleophilic attack forming an enzyme-substrate thioester bond. Followed by a general acid catalysis that allows CSP releasing, regenerating the carbonyl, and forming the acyl-enzyme intermediate. In the GPI-anchor attachment phase, the amino group of the GPI-anchor's ethanolamine phosphate, the one on third mannose (EtNP3), mediates a nucleophilic attack on the carbonyl of the acyl-enzyme intermediate, replacing the CSP, allowing GPI-anchor attachment to the omega-residue, therefore forming the product and freeing the enzyme.
  Evidence for the pathway: by similarity
Member: N-acetylglucosaminyl-phosphatidylinositol de-N-acetylase, gene Pigl, UniProt Q5SX19, EC 3.5.1.89
  a 6-(N-acetyl-alpha-D-glucosaminyl)-1-(1,2-diacyl-sn-glycero-3-phospho)-1D-myo-inositol + H2O => a 6-(alpha-D-glucosaminyl)-1-(1,2-diacyl-sn-glycero-3-phospho)-1D-myo-inositol + acetate [RHEA:11660]
  Location: Endoplasmic reticulum membrane; Single-pass type I membrane protein
  Function: Catalyzes the second step of glycosylphosphatidylinositol (GPI) biosynthesis, which is the de-N-acetylation of N-acetylglucosaminyl-phosphatidylinositol.
  Evidence for the pathway: by similarity
Member: GPI alpha-1,4-mannosyltransferase I, catalytic subunit, gene Pigm, UniProt Q8C2R7, EC 2.4.1.-
  a 2-acyl-6-alpha-D-glucosaminyl-1-(1-radyl,2-acyl-sn-glycero-3-phospho)-1D-myo-inositol + a di-trans,poly-cis-dolichyl beta-D-mannosyl phosphate => a 2-acyl-6-(alpha-D-mannosyl-(1->4)-alpha-D-glucosaminyl)-1-(1-radyl,2-acyl-sn-glycero-3-phospho)-1D-myo-inositol + a di-trans,poly-cis-dolichyl phosphate + H(+) [RHEA:60500]
  Location: Endoplasmic reticulum membrane; Multi-pass membrane protein
  Function: Catalytic subunit of the glycosylphosphatidylinositol-mannosyltransferase I complex which catalyzes the transfer of the first mannose, via an alpha-1,4 bond from a dolichol-phosphate-mannose (Dol-P-Man) to a 2-acyl-6-alpha-D-glucosaminyl-1-(1-radyl,2-acyl-sn-glycero-3-phospho)-1D-myo-inositol (glucosaminyl acyl phosphatidylinositol, GlcN-(acyl)PI) intermediate to generate 2-acyl-6-(alpha-D-mannosyl-(1->4)-alpha-D-glucosaminyl)-1-(1-radyl,2-acyl-sn-glycero-3-phospho)-1D-myo-inositol (also termed H2) and participates in the sixth step of the glycosylphosphatidylinositol-anchor biosynthesis.
  Evidence for the pathway: by similarity
Member: GPI ethanolamine phosphate transferase 1, gene Pign, UniProt Q9R1S3, EC 2.-.-.-
  a 2-acyl-6-[alpha-D-mannosyl-(1->6)-alpha-D-mannosyl-(1->4)-alpha-D-glucosaminyl]-1-(1-radyl,2-acyl-sn-glycero-3-phospho)-1D-myo-inositol + a 1,2-diacyl-sn-glycero-3-phosphoethanolamine => a 2-acyl-6-[alpha-D-mannosyl-(1->6)-2-phosphoethanolamine-alpha-D-mannosyl-(1->4)-alpha-D-glucosaminyl]-1-(1-radyl,2-acyl-sn-glycero-3-phospho)-1D-myo-inositol + a 1,2-diacyl-sn-glycerol [RHEA:83767] PMID:10574991
  a 2-acyl-6-(alpha-D-mannosyl-(1->4)-alpha-D-glucosaminyl)-1-(1-radyl,2-acyl-sn-glycero-3-phospho)-1D-myo-inositol + a 1,2-diacyl-sn-glycero-3-phosphoethanolamine => a 2-acyl-6-[2-phosphoethanolamine-alpha-D-mannosyl-(1->4)-alpha-D-glucosaminyl]-1-(1-radyl,2-acyl-sn-glycero-3-phospho)-1D-myo-inositol + a 1,2-diacyl-sn-glycerol [RHEA:60896] PMID:10574991
  Location: Endoplasmic reticulum membrane; Multi-pass membrane protein
  Function: Ethanolamine phosphate transferase that catalyzes an ethanolamine phosphate (EtNP) transfer from phosphatidylethanolamine (PE) to the 2-OH position of the first alpha-1,4-linked mannose of a 2-acyl-6-[alpha-D-mannosyl-(1->6)-alpha-D-mannosyl-(1->4)-alpha-D-glucosaminyl]-1-(1-radyl,2-acyl-sn-glycero-3-phospho)-1D-myo-inositol (also termed H3) intermediate to generate a 2-acyl-6-[alpha-D-mannosyl-(1->6)-2-phosphoethanolamine-alpha-D-mannosyl-(1->4)-alpha-D-glucosaminyl]-1-(1-radyl,2-acyl-sn-glycero-3-phospho)-1D-myo-inositol and participates in the eighth step of the glycosylphosphatidylinositol-anchor biosynthesis (Probable). Also transfers the EtNP on a mannosyl GPI intermediate, 2-acyl-6-(alpha-D-mannosyl-(1->4)-alpha-D-glucosaminyl)-1-(1-radyl,2-acyl-sn-glycero-3-phospho)-1D-myo-inositol (also termed H2) (Probable). May act as suppressor of replication stress and chromosome missegregation (By similarity).
  Evidence for the pathway: experimental (PMID:10574991)
Member: GPI ethanolamine phosphate transferase 3, catalytic subunit, gene Pigo, UniProt Q9JJI6, EC 2.-.-.-
  a 2-acyl-6-[alpha-D-mannosyl-(1->2)-alpha-D-mannosyl-(1->6)-2-phosphoethanolamine-alpha-D-mannosyl-(1->4)-alpha-D-glucosaminyl]-1-(1-radyl,2-acyl-sn-glycero-3-phospho)-1D-myo-inositol + a 1,2-diacyl-sn-glycero-3-phosphoethanolamine => a 2-acyl-6-[6-phosphoethanolamine-alpha-D-mannosyl-(1->2)-alpha-D-mannosyl-(1->6)-2-phosphoethanolamine-alpha-D-mannosyl-(1->4)-alpha-D-glucosaminyl]-1-(1-radyl,2-acyl-sn-glycero-3-phospho)-1D-myo-inositol + a 1,2-diacyl-sn-glycerol [RHEA:61012] PMID:10781593
  Location: Endoplasmic reticulum membrane; Multi-pass membrane protein
  Evidence for the pathway: experimental (PMID:10781593)
Member: Phosphatidylinositol N-acetylglucosaminyltransferase subunit P, gene Pigp, UniProt Q9JHG1
  Location: Membrane; Multi-pass membrane protein
  Function: Part of the glycosylphosphatidylinositol-N-acetylglucosaminyltransferase (GPI-GnT) complex that catalyzes the transfer of N-acetylglucosamine from UDP-N-acetylglucosamine to phosphatidylinositol and participates in the first step of GPI biosynthesis.
  Evidence for the pathway: by similarity
Member: Phosphatidylinositol N-acetylglucosaminyltransferase subunit Q, gene Pigq, UniProt Q9QYT7
  Location: Membrane; Multi-pass membrane protein
  Function: Part of the glycosylphosphatidylinositol-N-acetylglucosaminyltransferase (GPI-GnT) complex that catalyzes the transfer of N-acetylglucosamine from UDP-N-acetylglucosamine to phosphatidylinositol and participates in the first step of GPI biosynthesis.
  Evidence for the pathway: by similarity
Member: GPI-anchor transamidase component PIGS, gene Pigs, UniProt Q6PD26
  Location: Endoplasmic reticulum membrane; Multi-pass membrane protein
  Function: Component of the glycosylphosphatidylinositol-anchor (GPI-anchor) transamidase (GPI-T) complex that catalyzes the formation of the linkage between a proprotein and a GPI-anchor and participates in GPI anchored protein biosynthesis.
  Evidence for the pathway: by similarity
Member: GPI-anchor transamidase component PIGT, gene Pigt, UniProt Q8BXQ2
  Location: Endoplasmic reticulum membrane; Single-pass type I membrane protein
  Function: Component of the glycosylphosphatidylinositol-anchor (GPI-anchor) transamidase (GPI-T) complex that catalyzes the formation of the linkage between a proprotein and a GPI-anchor and participates in GPI anchored protein biosynthesis. May play a crucial role in GPI-T complex assembly in the luminal layer (By similarity). Binds GPI-anchor (By similarity).
  Evidence for the pathway: by similarity
Member: GPI-anchor transamidase component PIGU, gene Pigu, UniProt Q8K358
  Location: Endoplasmic reticulum membrane; Multi-pass membrane protein
  Function: Component of the glycosylphosphatidylinositol-anchor (GPI-anchor) transamidase (GPI-T) complex that catalyzes the formation of the linkage between a proprotein and a GPI-anchor and participates in GPI anchored protein biosynthesis. Binds the lipid portion of GPI-anchor. May act as an organizer in the transmembrane layer to recruit other subunits, and thus is essential for assembly of the complex.
  Evidence for the pathway: by similarity
Member: GPI alpha-1,6-mannosyltransferase 2, gene Pigv, UniProt Q7TPN3, EC 2.4.1.-
  a 2-acyl-6-(alpha-D-mannosyl-(1->4)-alpha-D-glucosaminyl)-1-(1-radyl,2-acyl-sn-glycero-3-phospho)-1D-myo-inositol + a di-trans,poly-cis-dolichyl beta-D-mannosyl phosphate => a 2-acyl-6-[alpha-D-mannosyl-(1->6)-alpha-D-mannosyl-(1->4)-alpha-D-glucosaminyl]-1-(1-radyl,2-acyl-sn-glycero-3-phospho)-1D-myo-inositol + a di-trans,poly-cis-dolichyl phosphate + H(+) [RHEA:60488]
  a 2-acyl-6-[2-phosphoethanolamine-alpha-D-mannosyl-(1->4)-alpha-D-glucosaminyl]-1-(1-radyl,2-acyl-sn-glycero-3-phospho)-1D-myo-inositol + a di-trans,poly-cis-dolichyl beta-D-mannosyl phosphate => a 2-acyl-6-[alpha-D-mannosyl-(1->6)-2-phosphoethanolamine-alpha-D-mannosyl-(1->4)-alpha-D-glucosaminyl]-1-(1-radyl,2-acyl-sn-glycero-3-phospho)-1D-myo-inositol + a di-trans,poly-cis-dolichyl phosphate + H(+) [RHEA:60992]
  Location: Endoplasmic reticulum membrane; Multi-pass membrane protein
  Function: Alpha-1,6-mannosyltransferase that catalyzes the transfer of the second mannose, via an alpha-1,6 bond, from a dolichol-phosphate-mannose (Dol-P-Man) to a 2-acyl-6-(alpha-D-mannosyl-(1->4)-alpha-D-glucosaminyl)-1-(1-radyl,2-acyl-sn-glycero-3-phospho)-1D-myo-inositol (also termed H2) intermediate to generate a 2-acyl-6-[alpha-D-mannosyl-(1->6)-alpha-D-mannosyl-(1->4)-alpha-D-glucosaminyl]-1-(1-radyl,2-acyl-sn-glycero-3-phospho)-1D-myo-inositol (also termed H3) and participates in the seventh step of the glycosylphosphatidylinositol-anchor biosynthesis (By similarity). May also transfer the second mannose on a 2-acyl-6-[2-phosphoethanolamine-alpha-D-mannosyl-(1->4)-alpha-D-glucosaminyl]-1-(1-radyl,2-acyl-sn-glycero-3-phospho)-1D-myo-inositol (also termed H5), but less effectively (By similarity).
  Evidence for the pathway: by similarity
Member: Glucosaminyl-phosphatidylinositol-acyltransferase PIGW, gene Pigw, UniProt Q8C398, EC 2.3.-.-
  a 6-(alpha-D-glucosaminyl)-1-(1,2-diacyl-sn-glycero-3-phospho)-1D-myo-inositol + a fatty acyl-CoA => a 2-acyl-6-alpha-D-glucosaminyl-1-(1,2-diacyl-sn-glycero-3-phospho)-1D-myo-inositol + CoA [RHEA:60496]
  a 6-(alpha-D-glucosaminyl)-1-(1,2-diacyl-sn-glycero-3-phospho)-1D-myo-inositol + hexadecanoyl-CoA => a 2-hexadecanoyl-6-alpha-D-glucosaminy-1-(1,2-diacyl-sn-glycero-3-phospho)-1D-myo-inositol + CoA [RHEA:83759]
  Location: Endoplasmic reticulum membrane; Multi-pass membrane protein
  Function: Acyltransferase that catalyzes the acyl transfer from an acyl-CoA at the 2-OH position of the inositol ring of a 6-(alpha-D-glucosaminyl)-1-(1,2-diacyl-sn-glycero-3-phospho)-1D-myo-inositol (glucosaminyl phosphatidylinositol, GlcN-PI) to generate a 2-acyl-6-alpha-D-glucosaminyl-1-(1,2-diacyl-sn-glycero-3-phospho)-1D-myo-inositol (glucosaminyl acyl phosphatidylinositol, GlcN-(acyl)PI) and participates in the fourth step of GPI-anchor biosynthesis (By similarity). Required for the transport of GPI-anchored proteins to the plasma membrane (By similarity). Acylation during GPI-anchor biosynthesis is not essential for the subsequent mannosylation and is usually removed soon after the attachment of GPIs to proteins (By similarity).
  Evidence for the pathway: by similarity
Member: GPI alpha-1,4-mannosyltransferase I, stabilizing subunit, gene Pigx, UniProt Q99LV7
  Location: Endoplasmic reticulum membrane; Single-pass type I membrane protein
  Function: Stabilizing subunit of the glycosylphosphatidylinositol-mannosyltransferase I complex which catalyzes the transfer of the first mannose, via an alpha-1,4 bond from a dolichol-phosphate-mannose (Dol-P-Man) to the glucosaminyl acyl phosphatidylinositol (GlcN-(acyl)PI) intermediate to generate alpha-D-Man-(1->4)-alpha-D-GlcN-(1->6)-(1-radyl,2-acyl-sn-glycero-3-phospho)-2-acyl-inositol and participates in the sixth step of the glycosylphosphatidylinositol-anchor biosynthesis. Probably acts by stabilizing the mannosyltransferase PIGM.
  Evidence for the pathway: by similarity
Member: Phosphatidylinositol N-acetylglucosaminyltransferase subunit Y, gene Pigy, UniProt P0C1P0
  Location: Endoplasmic reticulum membrane; Multi-pass membrane protein
  Function: Part of the glycosylphosphatidylinositol-N-acetylglucosaminyltransferase (GPI-GnT) complex that catalyzes the transfer of N-acetylglucosamine from UDP-N-acetylglucosamine to phosphatidylinositol and participates in the first step of GPI biosynthesis. May act by regulating the catalytic subunit PIGA.
  Evidence for the pathway: by similarity
Member: GPI alpha-1,2-mannosyltransferase 4, gene Pigz, UniProt Q8BTP0, EC 2.4.1.-
  a 2-acyl-6-[alpha-D-mannosyl-(1->2)-alpha-D-mannosyl-(1->6)-2-phosphoethanolamine-alpha-D-mannosyl-(1->4)-alpha-D-glucosaminyl]-1-(1-radyl,2-acyl-sn-glycero-3-phospho)-1D-myo-inositol + a di-trans,poly-cis-dolichyl beta-D-mannosyl phosphate => a 2-acyl-6-[alpha-D-mannosyl-(1->2)-alpha-D-mannosyl-(1->2)-alpha-D-mannosyl-(1->6)-2-phosphoethanolamine-alpha-D-mannosyl-(1->4)-alpha-D-glucosaminyl]-1-(1-radyl,2-acyl-sn-glycero-3-phospho)-1D-myo-inositol + a di-trans,poly-cis-dolichyl phosphate + H(+) [RHEA:61024]
  Location: Endoplasmic reticulum membrane; Multi-pass membrane protein
  Function: Alpha-1,2-mannosyltransferase that catalyzes the transfer of the fourth mannose, via an alpha-1,2 bond, from a dolichol-phosphate-mannose (Dol-P-Man) to a 2-acyl-6-[alpha-D-mannosyl-(1->2)-alpha-D-mannosyl-(1->6)-2-phosphoethanolamine-alpha-D-mannosyl-(1->4)-alpha-D-glucosaminyl]-1-(1-radyl,2-acyl-sn-glycero-3-phospho)-1D-myo-inositol (also termed H6) intermediate to generate a 2-acyl-6-[alpha-D-mannosyl-(1->2)-alpha-D-mannosyl-(1->2)-alpha-D-mannosyl-(1->6)-2-phosphoethanolamine-alpha-D-mannosyl-(1->4)-alpha-D-glucosaminyl]-1-(1-radyl,2-acyl-sn-glycero-3-phospho)-1D-myo-inositol (also termed M4C) and participates in the twelfth step of the glycosylphosphatidylinositol-anchor biosynthesis. The presence of a fourth mannose in GPI is facultative, suggesting that it only exists in some tissues.
  Evidence for the pathway: by similarity
